MNXR174570: Mg2+-ATPase

Reaction: H(+) (MNXM1) [side 1] + ADP (MNXM40333) [side 1] + 1-hexadecanoyl-2-(9Z-octadecenoyl)-sn-glycero-3-phosphoethanolamine (MNXM734218) [side 2] + phosphate (MNXM9) [side 1] = ATP (MNXM3) [side 1] + 1-hexadecanoyl-2-(9Z-octadecenoyl)-sn-glycero-3-phosphoethanolamine (MNXM734218) [side 1] + H2O (WATER) [side 1]
Mass and charge balanced. Transport between compartments.
EC numbers: 3.6.3.1 (Transferred entry: 7.6.2.1)

The same reaction in each source database:
- ModelSEED rxn18243 (Mg2+-ATPase; 3.6.3.1-RXN.ce.metaexp.CPD-8283_CPD-8283; ATP phosphohydrolase (phospholipid-flipping); aminophospholipid-transporting ATPase; flippase; phospholipid-translocating ATPase): H2O [inside] + ATP [inside] + 1-Hexadecanoyl-2-(9Z-octadecenoyl)-sn-glycero-3-phosphoethanolamine [inside] = ADP [inside] + Phosphate [inside] + H+ [inside] + 1-Hexadecanoyl-2-(9Z-octadecenoyl)-sn-glycero-3-phosphoethanolamine [outside]
